MNXR172402: reaction in the MetaNetX namespace

Reaction: D-alanine (MNXM1105731) + 2,6-dichloroindophenol (MNXM4271) + H2O (WATER) = pyruvate (MNXM23) + Reduced 2,6-Dichlorophenolindophenol (MNXM3706) + NH4(+) (MNXM729302)
Mass and charge balanced.
EC numbers: 1.4.99

The same reaction in each source database:
- SABIO-RK 14556: H2O + D-Alanine + 2,6-Dichloroindophenol = Pyruvate + NH3 + Reduced 2,6-dichlorophenolindophenol
